MNXR142642: R group artificial flux

Reaction: 24 FADH2 [side 1] + 8 (4Z,7Z,10Z,13Z,16Z)-docosapentaenoyl-CoA [side 2] + 3 CoA [side 1] + 16 NADPH [side 1] = 24 FAD [side 1] + 11 R group 2 Coenzyme A [side 2] + 16 NADP(+) [side 1]
Not balanced or not checked. Transport between compartments.
Compounds:
- FADH2 (MNXM1105762; chebi:58307), C27H33N9O15P2, charge -2, SMILES CC1=CC2=C(C=C1C)N(C[C@H](O)[C@H](O)[C@H](O)COP(=O)([O-])OP(=O)([O-])OC[C@H]1O[C@@H](N3C=NC4=C3N=CN=C4N)[C@H](O)[C@@H]1O)C1=C(N2)C(=O)NC(=O)N1
- (4Z,7Z,10Z,13Z,16Z)-docosapentaenoyl-CoA (MNXM1106061; chebi:76368), C43H64N7O17P3S, charge -4, SMILES CCCCC/C=C\C/C=C\C/C=C\C/C=C\C/C=C\CCC(=O)SCCNC(=O)CCNC(=O)[C@H](O)C(C)(C)COP(=O)([O-])OP(=O)([O-])OC[C@H]1O[C@@H](N2C=NC3=C2N=CN=C3N)[C@H](O)[C@@H]1OP(=O)([O-])[O-]
- CoA (MNXM727276; chebi:57287), C21H32N7O16P3S, charge -4, SMILES CC(C)(COP(=O)([O-])OP(=O)([O-])OC[C@H]1O[C@@H](N2C=NC3=C2N=CN=C3N)[C@H](O)[C@@H]1OP(=O)([O-])[O-])[C@@H](O)C(=O)NCCC(=O)NCCS
- NADPH (MNXM738702; chebi:57783), C21H26N7O17P3, charge -4, SMILES NC(=O)C1=CN([C@@H]2O[C@H](COP(=O)([O-])OP(=O)([O-])OC[C@H]3O[C@@H](N4C=NC5=C4N=CN=C5N)[C@H](OP(=O)([O-])[O-])[C@@H]3O)[C@@H](O)[C@H]2O)C=CC1
- FAD (MNXM1364149; chebi:57692), C27H33N9O15P2, charge 0, SMILES CC1=CC2=C(C=C1C)N(C[C@H](O)[C@H](O)[C@H](O)COP(=O)(O)OP(=O)(O)OC[C@H]1O[C@@H](N3C=NC4=C3N=CN=C4N)[C@H](O)[C@@H]1O)C1=NC(=O)NC(=O)C1=N2
- R group 2 Coenzyme A (MNXM162348; biggM:R2coa_cho)
- NADP(+) (MNXM5; chebi:58349), C21H25N7O17P3, charge -3, SMILES NC(=O)C1=CC=C[N+]([C@@H]2O[C@H](COP(=O)([O-])OP(=O)([O-])OC[C@H]3O[C@@H](N4C=NC5=C4N=CN=C5N)[C@H](OP(=O)([O-])[O-])[C@@H]3O)[C@@H](O)[C@H]2O)=C1

The same reaction in each source database:
- BiGG ARTFR212_cho (R group artificial flux): 3 Flavin adenine dinucleotide oxidized [mitochondrion] + 2 Nicotinamide adenine dinucleotide phosphate [mitochondrion] + 1.375 R group 2 Coenzyme A [cytosol] = 0.375 Coenzyme A [mitochondrion] + 3 Flavin adenine dinucleotide reduced [mitochondrion] + 2 H+ [mitochondrion] + 2 Nicotinamide adenine dinucleotide phosphate - reduced [mitochondrion] + Docosa-4,7,10,13,16-pentaenoyl coenzyme A [cytosol]
